ROD1 (SGD:S000005544)
GO-CAM causal activity model. Organism: Saccharomyces cerevisiae S288C.

Annotated activities:
- ROD1 acts in cellular response to glucose stimulus [PMID 22249293]
- ROD1 acts in ubiquitin-dependent endocytosis [PMID 18976803]
- ROD1 acts in ubiquitin-dependent endocytosis (input JEN1) [PMID 22249293]
- ROD1 acts in response to xenobiotic stimulus [PMID 12163175]
- ROD1 acts in positive regulation of receptor internalization (input STE2) [PMID 24820415]
- ROD1 has ubiquitin protein ligase binding; input RSP5 [PMID 18976803, PMID 24820415]
Other statements:
- ROD1 (located in cytosol) [PMID 26928762]
- ROD1 (located in plasma membrane) [PMID 8621680]